Mcm6 (MGI:MGI:1298227)
Organism: Mus musculus
Type: Gene Ontology causal activity model

Annotated activities:
- Mcm6 acts causally upstream of or within DNA replication [PMID 15917436]
- Mcm6 has protein binding; input Mcm7 [PMID 15917436]
- Mcm6 has protein binding; input Mcm4 [PMID 15917436]
- Mcm6 has single-stranded DNA binding; input Mcm7 [PMID 15917436]
- Mcm6 has single-stranded DNA binding; input Mcm4 [PMID 15917436]
Other statements:
- Mcm6 (contributes to DNA helicase activity) [PMID 15917436]
- Mcm6 (located in nucleus) [PMID 11555636]